MNXR144905: UDP-N-acetyl-mannosamine aminase

Reaction: UDP-N-acetyl-alpha-D-mannosamine (MNXM1101258) + NH4(+) (MNXM729302) = UDP-N-acetyl-D-mannosamine-3-N (MNXM13223)
Not balanced or not checked.
Compounds:
- UDP-N-acetyl-alpha-D-mannosamine (MNXM1101258; chebi:68623), C17H25N3O17P2, charge -2, SMILES CC(=O)N[C@@H]1[C@@H](OP(=O)([O-])OP(=O)([O-])OC[C@H]2O[C@@H](N3C=CC(=O)NC3=O)[C@H](O)[C@@H]2O)O[C@H](CO)[C@@H](O)[C@@H]1O
- NH4(+) (MNXM729302; chebi:28938), H4N, charge 1, SMILES [H][N+]([H])([H])[H]
- UDP-N-acetyl-D-mannosamine-3-N (MNXM13223; seedM:cpd17096)

The same reaction in each source database:
- ModelSEED rxn13912 (UDP-N-acetyl-mannosamine aminase; UACMAN3Ns): NH3 + UDP-N-acetyl-D-mannosamine = H+ + UDP-N-acetyl-D-mannosamine-3-N
